Organism: Homo sapiens

Ligands in cell-cell communication lists:
INHBC (Inhibin beta C chain): listed by Baccin 2019 (via LIANA), CellCall (via LIANA), CellPhoneDB (via LIANA), CellPhoneDB v5, CellTalkDB, Cellinker (via LIANA), ConnectomeDB2025, EMBRACE (via LIANA), LRdb, NicheNet v1, NicheNet v2, OmniPath ligrecextra, Pavlicev 2017, Qiao 2014, Ramilowski 2015, connectomeDB2020, iTALK; Signaling by Inhibin/Activin; ligand-receptor; secreted ligand; literature supported; stimulation; PMID 22710174, 12651901, 25180271
INHBA (Inhibin beta A chain): listed by Baccin 2019 (via LIANA), CellCall (via LIANA), CellTalkDB, ConnectomeDB2025, EMBRACE (via LIANA), Guide to Pharmacology (via LIANA), LRdb, NicheNet v1, NicheNet v2, OmniPath ligrecextra, Pavlicev 2017, Qiao 2014, Ramilowski 2015, connectomeDB2020, iTALK; secreted ligand; inferred from the human pair; literature supported; stimulation; PMID 9202237, 16446785, 20860622, 8622651, 22267736, 23331499, 35005539
INHBB (Inhibin beta B chain): listed by Baccin 2019 (via LIANA), CellCall (via LIANA), CellTalkDB, ConnectomeDB2025, EMBRACE (via LIANA), Guide to Pharmacology (via LIANA), LRdb, NicheNet v1, NicheNet v2, OmniPath ligrecextra, Pavlicev 2017, Qiao 2014, Ramilowski 2015, connectomeDB2020, iTALK; secreted ligand; inferred from the human pair; literature supported; stimulation; PMID 9202237
BMP2 (Bone morphogenetic protein 2): listed by Baccin 2019 (via LIANA), CellTalkDB, ConnectomeDB2025, EMBRACE (via LIANA), Guide to Pharmacology (via LIANA), LRdb, NicheNet v1, NicheNet v2, OmniPath ligrecextra, Pavlicev 2017, Qiao 2014, Ramilowski 2015, connectomeDB2020, iTALK; secreted ligand; literature supported; stimulation; PMID 20385559, 28977600, 21702718, 9748228, 15064755, 23331499, 17295905, 24337809, 16446785, 18988627
BMP7 (Bone morphogenetic protein 7): listed by Baccin 2019 (via LIANA), CellTalkDB, ConnectomeDB2025, EMBRACE (via LIANA), Guide to Pharmacology (via LIANA), LRdb, NicheNet v1, NicheNet v2, OmniPath ligrecextra, Pavlicev 2017, Qiao 2014, Ramilowski 2015, connectomeDB2020, iTALK; secreted ligand; literature supported; stimulation; PMID 9748228, 19735544, 16446785, 23331499
NODAL (Nodal homolog): listed by Baccin 2019 (via LIANA), CellCall (via LIANA), CellTalkDB, ConnectomeDB2025, EMBRACE (via LIANA), HPMR (via LIANA), LRdb, NicheNet v1, NicheNet v2, OmniPath ligrecextra, Ramilowski 2015, connectomeDB2020, iTALK; secreted ligand; inferred from the human pair; literature supported; stimulation; PMID 11952836, 11485994, 16446785, 23331499
BMP3 (Bone morphogenetic protein 3): listed by CellTalkDB, Cellinker (via LIANA), ConnectomeDB2025, EMBRACE (via LIANA), LIANA consensus, NicheNet v1, NicheNet v2, OmniPath ligrecextra, Pavlicev 2017, Ramilowski 2015, connectomeDB2020, iTALK; secreted ligand; inferred from the human pair; literature supported; PMID 22074949, 17924656, 27252362
GDF11 (Growth/differentiation factor 11): listed by Baccin 2019 (via LIANA), CellTalkDB, ConnectomeDB2025, EMBRACE (via LIANA), LRdb, NicheNet v1, NicheNet v2, OmniPath ligrecextra, Qiao 2014, Ramilowski 2015, connectomeDB2020, iTALK; secreted ligand; inferred from the human pair; literature supported; stimulation; PMID 12414726, 16845371, 33961781, 21054789, 16446785, 23331499
GDF2 (Growth/differentiation factor 2): listed by Baccin 2019 (via LIANA), CellTalkDB, Cellinker (via LIANA), ConnectomeDB2025, Guide to Pharmacology (via LIANA), LRdb, NicheNet v1, NicheNet v2, OmniPath ligrecextra, Ramilowski 2015, connectomeDB2020, iTALK; secreted ligand; literature supported; predicted; stimulation; PMID 26198319, 32196115, 15851468, 17311849, 22718755, 27252362, 26047946
GDF5 (Growth/differentiation factor 5): listed by Baccin 2019 (via LIANA), CellTalkDB, ConnectomeDB2025, EMBRACE (via LIANA), LRdb, NicheNet v1, NicheNet v2, OmniPath ligrecextra, Qiao 2014, Ramilowski 2015, connectomeDB2020, iTALK; secreted ligand; literature supported; predicted; stimulation; PMID 8702914, 19735544, 16446785, 23331499
LEFTY2 (Left-right determination factor 2): listed by Baccin 2019 (via LIANA), CellTalkDB, Cellinker (via LIANA), ConnectomeDB2025, LIANA consensus, LRdb, NicheNet v1, NicheNet v2, OmniPath ligrecextra, Ramilowski 2015, connectomeDB2020, iTALK; secreted ligand; inferred from the human pair; literature supported; stimulation; PMID 11952836
INHA (Inhibin alpha chain): listed by CellTalkDB, ConnectomeDB2025, EMBRACE (via LIANA), Guide to Pharmacology (via LIANA), LRdb, NicheNet v1, NicheNet v2, OmniPath ligrecextra, Pavlicev 2017, Ramilowski 2015, iTALK; inferred from the human pair; putative; stimulation; PMID 32196115, 12493742, 29747587
MSTN (Growth/differentiation factor 8): listed by Baccin 2019 (via LIANA), CellTalkDB, ConnectomeDB2025, LRdb, NicheNet v1, NicheNet v2, OmniPath ligrecextra, Qiao 2014, Ramilowski 2015, connectomeDB2020, iTALK; secreted ligand; literature supported; predicted; stimulation; PMID 11459935, 14517293, 25641196, 23829672
BMP10 (Bone morphogenetic protein 10): listed by Cellinker (via LIANA), ConnectomeDB2025, EMBRACE (via LIANA), Guide to Pharmacology (via LIANA), NicheNet v1, NicheNet v2, OmniPath ligrecextra, Pavlicev 2017, Ramilowski 2015, iTALK; putative; stimulation; PMID 22718755, 27252362
BMP6 (Bone morphogenetic protein 6): listed by ConnectomeDB2025, EMBRACE (via LIANA), Guide to Pharmacology (via LIANA), NicheNet v1, NicheNet v2, OmniPath ligrecextra, Pavlicev 2017, Qiao 2014, Ramilowski 2015, iTALK; inferred from the human pair; putative; stimulation; PMID 10504300, 21071413, 16446785, 23331499
INHBE (Inhibin beta E chain): listed by CellCall (via LIANA), CellPhoneDB (via LIANA), CellPhoneDB v5, CellTalkDB, Cellinker (via LIANA), ConnectomeDB2025, LRdb, NicheNet v1, NicheNet v2, OmniPath ligrecextra; Signaling by Inhibin/Activin; ligand-receptor; inferred from the human pair; stimulation; PMID 22710174, 9748228
BMP4 (Bone morphogenetic protein 4): listed by EMBRACE (via LIANA), Guide to Pharmacology (via LIANA), NicheNet v1, NicheNet v2, OmniPath ligrecextra, Pavlicev 2017, Ramilowski 2015, iTALK; putative; stimulation
BMP5 (Bone morphogenetic protein 5): listed by EMBRACE (via LIANA), Guide to Pharmacology (via LIANA), NicheNet v1, NicheNet v2, OmniPath ligrecextra, Pavlicev 2017, Ramilowski 2015, iTALK; putative; stimulation
BMP15 (Bone morphogenetic protein 15): listed by Cellinker (via LIANA), NicheNet v1, NicheNet v2, OmniPath ligrecextra, Pavlicev 2017, Ramilowski 2015, iTALK; putative; PMID 27252362
BMP8B (Bone morphogenetic protein 8B): listed by Guide to Pharmacology (via LIANA), NicheNet v1, NicheNet v2, OmniPath ligrecextra, Pavlicev 2017, Ramilowski 2015, iTALK; putative; stimulation
GDF1 (Embryonic growth/differentiation factor 1): listed by CellTalkDB, ConnectomeDB2025, Guide to Pharmacology (via LIANA), LRdb, NicheNet v1, NicheNet v2, OmniPath ligrecextra; inferred from the human pair; predicted; stimulation; PMID 32196115, 17936261
LEFTY1 (Left-right determination factor 1): listed by CellTalkDB, ConnectomeDB2025, LIANA consensus, LRdb, NicheNet v1, NicheNet v2, OmniPath ligrecextra; inferred from the human pair; predicted; PMID 32196115, 11952836
TDGF1: listed by CellTalkDB, LIANA consensus, LRdb, NicheNet v1, NicheNet v2, Ramilowski 2015, iTALK; putative; predicted; growth factor; PMID 19035567
BMP8A (Bone morphogenetic protein 8A): listed by ConnectomeDB2025, Guide to Pharmacology (via LIANA), NicheNet v2, OmniPath ligrecextra, connectomeDB2020; secreted ligand; stimulation; PMID 28465413
GDF10 (Growth/differentiation factor 10): listed by Cellinker (via LIANA), Guide to Pharmacology (via LIANA), NicheNet v2, OmniPath ligrecextra; stimulation; PMID 27252362
GDF3 (Growth/differentiation factor 3): listed by ConnectomeDB2025, Guide to Pharmacology (via LIANA), NicheNet v2, OmniPath ligrecextra; inferred from the human pair; stimulation; PMID 17936261
GDF7 (Growth/differentiation factor 7): listed by ConnectomeDB2025, Guide to Pharmacology (via LIANA), NicheNet v2, OmniPath ligrecextra; stimulation; PMID 21702718
INHA+INHBB: listed by CellChatDB (via LIANA), CellChatDB v2, LIANA consensus; ACTIVIN signalling; secreted signaling; PMID 15027884
CD44 (CD44 antigen): listed by Cellinker (via LIANA), NicheNet v2
CRIPTO (Protein Cripto): listed by ConnectomeDB2025, OmniPath ligrecextra; inferred from the human pair; PMID 12682303, 19035567
DLK1 (Protein delta homolog 1): listed by NicheNet v1, NicheNet v2; predicted
GDF6 (Growth/differentiation factor 6): listed by ConnectomeDB2025, NicheNet v2; PMID 21702718
GDF9 (Growth/differentiation factor 9): listed by Guide to Pharmacology (via LIANA), OmniPath ligrecextra; stimulation
Adenine: listed by MetaLinksDB; metabolite binding; score 800
BAMBI (BMP and activin membrane-bound inhibitor homolog): listed by OmniPath ligrecextra; inhibition
D-Mannose: listed by MetaLinksDB; metabolite binding; score 741
Sodium: listed by MetaLinksDB; metabolite binding; score 815
Sulfate: listed by MetaLinksDB; metabolite binding; score 800

Receptor: ACVR2B
Protein name: Activin receptor type-2B